Transcription factor: TRIM24 (tripartite motif containing 24)
Species: Homo sapiens
Database: CollecTRI
Content: signed transcription factor to target gene interactions collected from curated and text-mined resources

Repressed targets (1):
- STAT1 (signal transducer and activator of transcription 1): NTNU curated; PMID 21768647
